Candidate Homo sapiens genes, from OCR of the figure and alias matching: STAT3, KSR2, TLR9, NFATC1, BTK

Caption: Schematic depicting the sensitization mechanism of CsA to crizotinib.
Paper: Cyclosporine A sensitizes lung cancer cells to crizotinib through inhibition of the Ca2+/calcineurin/Erk pathway. Zhen Liu, et al. EBioMedicine. 2019 Apr;42:326-339. PMC6491942, Fig. 10
Pathway figure: Schematic depicting the sensitization mechanism of CsA to crizotinib
